Reaction catalysed:
- 9alpha-copalyl diphosphate = stemar-13-ene + diphosphate
Rhea reactions: 9alpha-copalyl diphosphate = stemar-13-ene + diphosphate (RHEA:25552)
Cofactors recorded on its proteins: Mg(2+) (1)

Swiss-Prot proteins (1 in 1 organisms):
- Oryza sativa subsp. japonica (Rice): KSL8 (Q6BDZ9)

This is EC 4.2.3.33, stemar-13-ene synthase.
Other names: stemarene synthase; syn-stemar-13-ene synthase
Class: Lyases (EC 4.-.-.-) > Carbon-oxygen lyases (EC 4.2.-.-) > Acting on phosphates (EC 4.2.3.-)
Comments:
- This diterpene cyclase produces stemar-13-ene, a putative precursor of the rice phytoalexin oryzalexin S.
- Phytoalexins are diterpenoid secondary metabolites that are involved in the defense mechanism of the plant, and are produced in response to pathogen attack through the perception of elicitor signal molecules such as chitin oligosaccharide, or after exposure to UV irradiation.
